Emerging Effects of IL-33 on COVID-19
Emerging Effects of IL-33 on COVID-19. Yuan Gao, et al. Int J Mol Sci. 2022 Nov;23(21):13656. PMC9658128, F4

Interaction mechanism between IL-33 and IFN-I released by pDCs during COVID-19 infection. After the lung epithelium is infected with SARS-CoV-2, the replicating virus can cause epithelial cell apoptosis and directly damage the epithelium. Dendritic cells present antigens to helper T cells. Immature DCs differentiate into conventional DCs (cDCs) and plasmacytoid DCs (pDCs). IFN-I specificity derived from pDCs is dependent on the Toll-like receptor-7 (TLR7)/TLR9 pathway. Upon COVID-19 infection, TLR7 or TLR9 activates MyD88 and IL-1 receptor-associated kinase 4 (IRAK-4), which then interact with tumor necrosis factor receptor-associated factor-6 (TRAF6), TRAF3, IRAK1, IKKα, and interferon regulatory factor 7 (IRF7) interaction. Ultimately, IRAK-1 and IKKα phosphorylate IRF7, leading to IRF7 activation and induction of IFN-I gene transcription and massive IFN-I production. Additionally, IL-33, an important inflammatory storm cytokine, is abundantly released from apoptotic epithelial cells and inhibits pDC-dependent IFN-I by rapidly depleting the intracellular adaptor molecules IRAK1 and viperin, resulting in a hyporesponsive state of TLR7. Meanwhile, IL-33 induces the expression of a large number of cytokines by interacting with immune cells, such as macrophages, ILC2 cells, Th2 cells, Th17 cells, and Treg cells, which ultimately leads to abnormal inflammatory damage and decreased antiviral capacity in COVID-19 patients.

Candidate Homo sapiens genes, from OCR of the figure and alias matching: IL33, TLR9, IRAK4, IRAK1, TRAF6, TLR7, MYD88, TRAF3, IRF7, PDC, CD4, IL1B, ST2
Candidate Mus musculus genes, from OCR of the figure and alias matching: pr, Tlr9, Irak4, Irak1, Traf6, Tlr7, Myd88, Traf3, Irf7, Pdc, Cd4
